Pathway: phosphatidylcholine biosynthesis
Organism: Coccidioides posadasii (strain C735) (Valley fever fungus)

Class: Phospholipid metabolism

Member: Phosphatidylethanolamine N-methyltransferase, gene CHO2, UniProt C5PEI5, EC 2.1.1.17
  a 1,2-diacyl-sn-glycero-3-phosphoethanolamine + S-adenosyl-L-methionine = a 1,2-diacyl-sn-glycero-3-phospho-N-methylethanolamine + S-adenosyl-L-homocysteine + H(+) [RHEA:11164]
  Location: Endoplasmic reticulum membrane; Multi-pass membrane protein
  Evidence for the pathway: by sequence model
